Relations of Homo sapiens ENTPD6 in Comparative Toxicogenomics Database, through Pathway Commons
This database curates links between chemicals and genes. Its gene-to-gene pairs are inferred by rule, often only because both genes are linked to the same chemical, so the cited papers may not show a direct effect.

ENTPD6 has its expression controlled by INS [PMID 28628672].
ENTPD6 is affected by 3-isobutyl-1-methyl-7H-xanthine [PMID 28628672]; Arsenic [PMID 25304211]; all-trans-retinoic acid [PMID 33167477]; bisphenol A [PMID 28505145, 28628672, 31601247]; bisphenol F [PMID 28628672]; dexamethasone [PMID 28628672]; doxorubicin [PMID 29803840]; indometacin [PMID 28628672]; nickel sulfate [PMID 22714537]; paracetamol [PMID 21420995]; sodium arsenite [PMID 22714537]; temozolomide [PMID 31758290].
ENTPD6 is in a complex with CDH1.